Organism: Homo sapiens
Source: CPAD, pathway

Members (19):
- ALDH1A3, ANXA2, BDNF, CUEDC2, EBI3, FZD2, G6PD, GPBAR1, HNRNPA2B1, IFNAR1, IL17A, IL22, IL6, KDM4B, LEPR, NANOG, PIM3, STAT3, SUSD6

Category: STAT3 signaling pathway